# (Fruf)4 (Glc)1
KEGG glycan G03117

[Properties]
- Mass: 828.7
- Composition: (Fruf)4 (Glc)1

[Cross-references]
- CCSD
- GlyTouCan: G27023VK
